Chloroquine
Rattus norvegicus, Comparative Toxicogenomics Database, MeSH D002738

Chloroquine results in decreased expression of mRNA:
- Aldh1b1, Ass1, Coq6, Ctrb1, Cyp11a1, Cyp17a1, Fads2, Fmn1, Gjb2, Ackr5, Hbg1, Nppc, Osgin1, Prlr, Scarb1, Sccpdh, Scd, Star, Stc2, Strap, Tm7sf2, Vsnl1 (PMID 19393257)

Chloroquine affects the localization of protein:
- Apoe, Clu, SERPINA3 (PMID 8616629)
- App, Ctsd (PMID 7715800)
- Slc2a4 (PMID 27160165)

Chloroquine results in increased expression of protein:
- Ctsb, Ctsd, Ctsl (PMID 2759144)
- Map1lc3b, Sqstm1 (PMID 31586597)
- App (PMID 8616629)

Chloroquine results in increased expression of mRNA:
- Ccn1, Gpnmb, Lcn2, Myom2 (PMID 19393257)
- Map1lc3b (PMID 17643062)
- Ubc (PMID 19296457)

Chloroquine affects the expression of mRNA:
- App, Mapt (PMID 9690670)
- Fbxo32, Trim63 (PMID 19296457)
- M6pr (PMID 15712280)

Chloroquine affects the expression of protein:
- App, Mapt (PMID 9690670)

Chloroquine results in decreased activity of protein:
- Cat (PMID 17076682)

Chloroquine results in decreased expression of protein:
- Cat (PMID 15526909)

Chloroquine results in increased expression of protein modified form:
- Map1lc3b (PMID 29476062)

Interactions in context:
- Chloroquine inhibits the reaction [Venlafaxine Hydrochloride inhibits the reaction [Rotenone results in increased expression of ACTA2 protein]] (PMID 35104487)
- Chloroquine inhibits the reaction [[Diethylnitrosamine co-treated with N-nitrosomorpholine] results in increased expression of and results in increased phosphorylation of AKT1 protein] (PMID 24990399)
- Chloroquine inhibits the reaction [EGF protein results in increased phosphorylation of AKT1S1 protein] (PMID 22689575)
- Chloroquine affects the localization of and affects the cleavage of APP protein (PMID 8787835)
- Chloroquine promotes the reaction [cadmium acetate results in increased expression of ATF4 protein] (PMID 29870746)
- Chloroquine inhibits the reaction [cadmium acetate results in increased expression of ATG5 protein] (PMID 29870746)
- Chloroquine inhibits the reaction [Cadmium Chloride results in decreased expression of ATP1A1 protein] (PMID 10506578)
- Chloroquine inhibits the reaction [Resveratrol inhibits the reaction [Glucose results in increased expression of BAX protein]] (PMID 28713934)
- Chloroquine inhibits the reaction [Venlafaxine Hydrochloride inhibits the reaction [Rotenone results in increased expression of BAX protein]] (PMID 35104487)
- Chloroquine inhibits the reaction [Resveratrol inhibits the reaction [Glucose results in decreased expression of BCL2 protein]] (PMID 28713934)
- Chloroquine inhibits the reaction [Venlafaxine Hydrochloride inhibits the reaction [Rotenone results in decreased expression of BCL2 protein]] (PMID 35104487)
- Chloroquine inhibits the reaction [cadmium acetate results in increased expression of BECN1 protein] (PMID 29870746)
- Chloroquine inhibits the reaction [Venlafaxine Hydrochloride inhibits the reaction [Rotenone results in decreased expression of BECN1 protein]] (PMID 35104487)
- Chloroquine promotes the reaction [cadmium acetate results in increased expression of CASP12 protein] (PMID 29870746)
- Chloroquine inhibits the reaction [3,4-dihydroxyphenylethanol inhibits the reaction [Hydrogen Peroxide results in increased activity of CASP3 protein]] (PMID 31332898)
- Chloroquine inhibits the reaction [trichostatin A inhibits the reaction [Cisplatin results in increased activity of CASP3 protein]] (PMID 29476062)
- Chloroquine inhibits the reaction [Venlafaxine Hydrochloride inhibits the reaction [Rotenone results in increased expression of CASP3 protein]] (PMID 35104487)
- Chloroquine promotes the reaction [Methamphetamine results in increased cleavage of CASP3 protein] (PMID 34374793)
- Chloroquine inhibits the reaction [Oxygen deficiency results in increased expression of CASR mRNA] (PMID 32956540)
- Chloroquine inhibits the reaction [Oxygen deficiency results in increased expression of CASR protein] (PMID 32956540)
- Curcumin inhibits the reaction [Chloroquine results in decreased activity of CAT protein] (PMID 17076682)
- tetrahydrocurcumin inhibits the reaction [Chloroquine results in decreased activity of CAT protein] (PMID 17076682)
- Chloroquine inhibits the reaction [Dibutyl Phthalate results in decreased expression of CDH1 mRNA] (PMID 30053495)
- Chloroquine inhibits the reaction [Dibutyl Phthalate results in decreased expression of CDH1 protein] (PMID 30053495)
- Chloroquine inhibits the reaction [Dibutyl Phthalate results in increased expression of CDH2 mRNA] (PMID 30053495)
- Chloroquine inhibits the reaction [Dibutyl Phthalate results in increased expression of CDH2 protein] (PMID 30053495)
- Chloroquine inhibits the reaction [Dibutyl Phthalate results in increased expression of CTNNB1 mRNA] (PMID 30053495)
- Chloroquine promotes the reaction [cadmium acetate results in increased expression of DDIT3 protein] (PMID 29870746)
- Chloroquine promotes the reaction [Cadmium results in increased expression of DDIT3 protein] (PMID 27658547)
- Chloroquine inhibits the reaction [EGF protein results in increased expression of RHEB protein] (PMID 22689575)
- Chloroquine inhibits the reaction [EGF protein results in increased phosphorylation of EIF4EBP1 protein] (PMID 22689575)
- Chloroquine inhibits the reaction [EGF protein results in increased phosphorylation of RPS6KB1 protein] (PMID 22689575)
- Chloroquine promotes the reaction [EGF protein results in increased expression of and results in increased phosphorylation of EGFR protein] (PMID 22689575)
- Chloroquine inhibits the reaction [Sirolimus results in increased expression of ENO2 protein] (PMID 26676567)
- Chloroquine inhibits the reaction [3,4-dihydroxyphenylethanol inhibits the reaction [Hydrogen Peroxide results in decreased expression of FGF1 mRNA]] (PMID 31332898)
- Chloroquine promotes the reaction [erastin results in increased expression of FTH1 protein] (PMID 32937103)
- Chloroquine inhibits the reaction [DDT results in increased degradation of GJA1 protein modified form] (PMID 8824497)
- Chloroquine inhibits the reaction [Hexachlorocyclohexane results in increased degradation of GJA1 protein modified form] (PMID 8824497)
- Chloroquine inhibits the reaction [Resveratrol inhibits the reaction [Glucose results in increased expression of GJA1 protein]] (PMID 28713934)
- Chloroquine promotes the reaction [Glucose results in increased expression of GJA1 protein] (PMID 28713934)
- Chloroquine inhibits the reaction [Oleic Acid results in increased degradation of and results in decreased expression of GLP1R protein] (PMID 22925809)
- Chloroquine inhibits the reaction [Nanotubes, Carbon results in decreased expression of GRIN2B] (PMID 26327526)
- Chloroquine inhibits the reaction [Venlafaxine Hydrochloride inhibits the reaction [Rotenone results in increased expression of HDAC6 protein]] (PMID 35104487)
- Chloroquine promotes the reaction [cadmium acetate results in increased expression of HSPA5 protein] (PMID 29870746)
- Chloroquine inhibits the reaction [3,4-dihydroxyphenylethanol inhibits the reaction [Hydrogen Peroxide results in increased secretion of IL6 protein]] (PMID 31332898)
- Chloroquine inhibits the reaction [doramectin results in decreased expression of and results in increased lipidation of MAP1LC3A protein] (PMID 35137919)
- Chloroquine inhibits the reaction [doramectin results in decreased expression of MAP1LC3A protein] (PMID 35137919)
- Chloroquine inhibits the reaction [dehydroandrographolide inhibits the reaction [Doxorubicin results in increased lipidation of MAP1LC3B protein]] (PMID 38964637)
- Chloroquine inhibits the reaction [Venlafaxine Hydrochloride inhibits the reaction [Rotenone results in decreased lipidation of MAP1LC3B protein]] (PMID 35104487)
- Chloroquine promotes the reaction [Cisplatin results in increased expression of MAP1LC3B protein modified form] (PMID 29476062)
- Chloroquine promotes the reaction [erastin results in increased expression of MAP1LC3B protein modified form] (PMID 32937103)
- Chloroquine promotes the reaction [trichostatin A results in increased expression of MAP1LC3B protein modified form] (PMID 29476062)
- Chloroquine promotes the reaction [Vorinostat results in increased expression of MAP1LC3B protein modified form] (PMID 29476062)
- Chloroquine inhibits the reaction [Sirolimus results in increased expression of MAP2 protein] (PMID 26676567)
- Chloroquine affects the localization of and affects the degradation of MAPT protein (PMID 9690670)
- Chloroquine inhibits the reaction [erastin results in decreased expression of NCOA4 protein] (PMID 32937103)
- Chloroquine inhibits the reaction [PPARG protein inhibits the reaction [Dexamethasone results in increased expression of NLRP3 protein]] (PMID 38286393)
- Chloroquine promotes the reaction [Cadmium results in increased cleavage of PARP1 protein] (PMID 27658547)
- Chloroquine promotes the reaction [Methamphetamine results in increased cleavage of PARP1 protein] (PMID 34374793)
- Chloroquine inhibits the reaction [POMC protein modified form results in increased chemical synthesis of Adrenal Cortex Hormones] (PMID 2993719)
- Chloroquine inhibits the reaction [Venlafaxine Hydrochloride inhibits the reaction [Rotenone results in decreased expression of PRKN protein]] (PMID 35104487)
- Chloroquine inhibits the reaction [[Diethylnitrosamine co-treated with N-nitrosomorpholine] results in increased expression of RELA protein] (PMID 24990399)
- 1,2-bis(2-aminophenoxy)ethane N,N,N',N'-tetraacetic acid acetoxymethyl ester inhibits the reaction [Chloroquine affects the localization of SLC2A4 protein] (PMID 27160165)
- 1,2-bis(2-aminophenoxy)ethane N,N,N',N'-tetraacetic acid acetoxymethyl ester inhibits the reaction [[Chloroquine affects the localization of SLC2A4 protein] which results in increased uptake of Glucose] (PMID 27160165)
- 1-(6-((3-methoxyestra-1,3,5(10)-trien-17-yl)amino)hexyl)-1H-pyrrole-2,5-dione inhibits the reaction [Chloroquine affects the localization of SLC2A4 protein] (PMID 27160165)
- [Chloroquine affects the localization of SLC2A4 protein] which results in increased uptake of Glucose (PMID 27160165)
- [Chloroquine results in increased abundance of Calcium] which affects the localization of SLC2A4 protein (PMID 27160165)
- [[Chloroquine results in increased abundance of Calcium] which affects the localization of SLC2A4 protein] which results in increased uptake of Glucose (PMID 27160165)
- gallein inhibits the reaction [Chloroquine affects the localization of SLC2A4 protein] (PMID 27160165)
- Chloroquine inhibits the reaction [Dibutyl Phthalate results in increased expression of SNAI1 mRNA] (PMID 30053495)
- Chloroquine inhibits the reaction [cadmium acetate results in decreased expression of SQSTM1 protein] (PMID 29870746)
- Chloroquine inhibits the reaction [Cadmium results in decreased expression of SQSTM1 protein] (PMID 27658547, 32693121)
- Chloroquine inhibits the reaction [dehydroandrographolide inhibits the reaction [Doxorubicin results in increased expression of SQSTM1 protein]] (PMID 38964637)
- Chloroquine inhibits the reaction [doramectin results in decreased expression of SQSTM1 protein] (PMID 35137919)
- Chloroquine inhibits the reaction [Venlafaxine Hydrochloride inhibits the reaction [Rotenone results in decreased expression of SQSTM1 protein]] (PMID 35104487)
- Chloroquine promotes the reaction [Glucose results in increased expression of SQSTM1 protein] (PMID 28713934)
- Chloroquine promotes the reaction [manganese chloride results in increased expression of SQSTM1 protein] (PMID 29222055)
- Chloroquine promotes the reaction [Resveratrol promotes the reaction [Glucose results in increased expression of SQSTM1 protein]] (PMID 28713934)
- Chloroquine inhibits the reaction [Nanotubes, Carbon results in decreased expression of SYP] (PMID 26327526)
- Chloroquine promotes the reaction [Dibutyl Phthalate results in increased expression of TGFB1 protein] (PMID 30453174)
- Chloroquine inhibits the reaction [[Diethylnitrosamine co-treated with N-nitrosomorpholine] results in increased expression of TLR9 protein] (PMID 24990399)
- Chloroquine inhibits the reaction [3,4-dihydroxyphenylethanol inhibits the reaction [Hydrogen Peroxide results in increased secretion of TNF protein]] (PMID 31332898)
- Chloroquine inhibits the reaction [Oxygen deficiency results in increased expression of TRPC1 mRNA] (PMID 32956540)
- Chloroquine inhibits the reaction [Oxygen deficiency results in increased expression of TRPC1 protein] (PMID 32956540)

Effects on cell and tissue processes:
- [Chloroquine co-treated with Tetrodotoxin] results in decreased action potential initiation, in Cerebral Cortex, Neurons, Cells, Cultured (PMID 36375636)
- Chloroquine results in decreased action potential initiation, in Cerebral Cortex, Neurons, Cells, Cultured (PMID 36375636)
- Chloroquine inhibits the reaction [trichostatin A inhibits the reaction [Cisplatin results in increased apoptotic nuclear changes]], in Kidney Tubules, Proximal, Epithelial Cells, Cell Line (PMID 29476062)
- Chloroquine inhibits the reaction [3,4-dihydroxyphenylethanol inhibits the reaction [Hydrogen Peroxide results in increased apoptotic process]], in Vibrissae, Dermis, Cells, Cultured (PMID 31332898)
- [[Chloroquine inhibits the reaction [Cadmium results in decreased expression of SQSTM1 protein]] which results in decreased autophagy] which results in increased apoptotic process, in Kidney Tubules, Proximal, Cell Line (PMID 27658547)
- Chloroquine inhibits the reaction [doramectin results in increased apoptotic process], in Brain, Cell Line, Tumor (PMID 35137919)
- Chloroquine promotes the reaction [cadmium acetate results in increased apoptotic process], in Kidney, Epithelial Cells, Cell Line (PMID 29870746)
- Chloroquine promotes the reaction [Cadmium results in increased apoptotic process], in Adrenal Medulla, Cell Line, Tumor (PMID 23880342)
- [[Chloroquine promotes the reaction [Cadmium results in increased cleavage of PARP1 protein]] which results in decreased autophagy] which results in increased apoptotic process, in Kidney Tubules, Proximal, Cell Line (PMID 27658547)
- [[Chloroquine promotes the reaction [Cadmium results in increased expression of DDIT3 protein]] which results in decreased autophagy] which results in increased apoptotic process, in Kidney Tubules, Proximal, Cell Line (PMID 27658547)
- Chloroquine promotes the reaction [Zearalenone results in increased apoptotic process], in Leydig Cells (PMID 24530352)
- Chloroquine results in decreased autophagosome-lysosome fusion, in Insulin-Secreting Cells, Cell Line, Tumor (PMID 31586597)
- [Chloroquine inhibits the reaction [Cadmium results in decreased expression of SQSTM1 protein]] which results in decreased autophagy, in Kidney Tubules, Proximal, Cell Line (PMID 27658547)
- Chloroquine inhibits the reaction [Cadmium results in increased autophagy], in Cerebral Cortex, Neurons (PMID 25955216)
- Chloroquine inhibits the reaction [Nanotubes, Carbon affects autophagy] (PMID 26327526)
- Chloroquine inhibits the reaction [Sirolimus results in increased autophagy], in Bone Marrow, Mesenchymal Stem Cells (PMID 26676567)
- [Chloroquine promotes the reaction [Cadmium results in increased cleavage of PARP1 protein]] which results in decreased autophagy, in Kidney Tubules, Proximal, Cell Line (PMID 27658547)
- [Chloroquine promotes the reaction [Cadmium results in increased expression of DDIT3 protein]] which results in decreased autophagy, in Kidney Tubules, Proximal, Cell Line (PMID 27658547)
- [[Chloroquine results in increased calcium-mediated signaling using intracellular calcium source] which results in increased abundance of Calcium] which affects the localization of SLC2A4 protein, in Muscle Cells, Cell Line (PMID 27160165)
- [[[[Chloroquine results in increased calcium-mediated signaling using intracellular calcium source] which results in increased abundance of Calcium] which affects the localization of SLC2A4 protein] which results in increased glucose import across plasma membrane] which results in increased uptake of Glucose, in Muscle Cells, Cell Line (PMID 27160165)
- Ascorbic Acid inhibits the reaction [Chloroquine results in increased cell death], in Hepatocytes (PMID 17265541)
- Chloroquine inhibits the reaction [Venlafaxine Hydrochloride inhibits the reaction [Rotenone results in increased cell death]], in Neostriatum, Dopaminergic Neurons (PMID 35104487)
- Chloroquine inhibits the reaction [Venlafaxine Hydrochloride inhibits the reaction [Rotenone results in increased cell death]], in Substantia Nigra, Dopaminergic Neurons (PMID 35104487)
- Chloroquine promotes the reaction [manganese chloride results in increased cell death], in PC12 Cells (PMID 29222055)
- Chloroquine results in increased cell death, in Hepatocytes (PMID 17265541)
- Cimetidine promotes the reaction [Chloroquine results in increased cell death], in Hepatocytes (PMID 17265541)
- purpurogallin inhibits the reaction [Chloroquine results in increased cell death], in Hepatocytes (PMID 17265541)
- Quinidine promotes the reaction [Chloroquine results in increased cell death], in Hepatocytes (PMID 17265541)
- Troleandomycin promotes the reaction [Chloroquine results in increased cell death], in Hepatocytes (PMID 17265541)
- Chloroquine inhibits the reaction [doramectin results in decreased cell growth], in Brain, Cell Line, Tumor (PMID 35137919)
- Chloroquine inhibits the reaction [doramectin results in decreased cell population proliferation], in Brain, Cell Line, Tumor (PMID 35137919)
- Chloroquine promotes the reaction [Cadmium results in decreased cell population proliferation], in Adrenal Medulla, Cell Line, Tumor (PMID 23880342)
- Chloroquine inhibits the reaction [3,4-dihydroxyphenylethanol inhibits the reaction [Hydrogen Peroxide results in decreased cellular metabolic process]], in Vibrissae, Dermis, Cells, Cultured (PMID 31332898)
- Chloroquine inhibits the reaction [alpha-Chlorohydrin promotes the reaction [glycidol results in decreased cellular metabolic process]], in Kidney, Cell Line (PMID 33187795)
- Chloroquine inhibits the reaction [alpha-Chlorohydrin results in decreased cellular metabolic process], in Kidney, Cell Line (PMID 33187795)
- Chloroquine inhibits the reaction [doramectin results in decreased cellular metabolic process], in Brain, Cell Line, Tumor (PMID 35137919)
- Chloroquine inhibits the reaction [glycidol promotes the reaction [alpha-Chlorohydrin results in decreased cellular metabolic process]], in Kidney, Cell Line (PMID 33187795)
- Chloroquine inhibits the reaction [Resveratrol inhibits the reaction [Glucose results in decreased cellular metabolic process]], in Heart, Myoblasts, Cell Line (PMID 28713934)
- Chloroquine inhibits the reaction [doramectin results in increased DNA catabolic process, endonucleolytic], in Brain, Cell Line, Tumor (PMID 35137919)
- Chloroquine inhibits the reaction [Venlafaxine Hydrochloride inhibits the reaction [[Rotenone affects dopamine metabolic process] which results in decreased abundance of Dopamine]], in Neostriatum (PMID 35104487)
- Acetaminophen inhibits the reaction [Chloroquine results in increased glomerular filtration], in Kidney (PMID 12721325)
- Chloroquine results in increased glomerular filtration, in Kidney (PMID 12721325)
- 1,2-bis(2-aminophenoxy)ethane N,N,N',N'-tetraacetic acid acetoxymethyl ester inhibits the reaction [[[Chloroquine affects the localization of SLC2A4 protein] which results in increased glucose import across plasma membrane] which results in increased uptake of Glucose], in Muscle Cells, Cell Line (PMID 27160165)
- [[Chloroquine affects the localization of SLC2A4 protein] which results in increased glucose import across plasma membrane] which results in increased uptake of Glucose, in Muscle Cells, Cell Line (PMID 27160165)
- [[[Chloroquine results in increased abundance of Calcium] which affects the localization of SLC2A4 protein] which results in increased glucose import across plasma membrane] which results in increased uptake of Glucose, in Muscle Cells, Cell Line (PMID 27160165)
- Ascorbic Acid inhibits the reaction [Chloroquine results in decreased glutathione biosynthetic process], in Hepatocytes (PMID 17265541)
- Chloroquine promotes the reaction [manganese chloride results in decreased glutathione biosynthetic process], in PC12 Cells (PMID 29222055)
- Chloroquine results in decreased glutathione biosynthetic process, in Hepatocytes (PMID 17265541)
- Cimetidine promotes the reaction [Chloroquine results in decreased glutathione biosynthetic process], in Hepatocytes (PMID 17265541)
- purpurogallin inhibits the reaction [Chloroquine results in decreased glutathione biosynthetic process], in Hepatocytes (PMID 17265541)
- Quercetin inhibits the reaction [Chloroquine results in decreased glutathione biosynthetic process], in Hepatocytes (PMID 17265541)
- Quinidine promotes the reaction [Chloroquine results in decreased glutathione biosynthetic process], in Hepatocytes (PMID 17265541)
- Chloroquine inhibits the reaction [Risperidone results in increased glutathione catabolic process], in Hepatocytes (PMID 27387968)
- Chloroquine inhibits the reaction [Venlafaxine Hydrochloride inhibits the reaction [Rotenone results in increased histone H3 acetylation]], in Neostriatum (PMID 35104487)
- Chloroquine inhibits the reaction [Resveratrol inhibits the reaction [Glucose results in increased lactate dehydrogenase activity]], in Heart, Myoblasts, Cell Line (PMID 28713934)
- Acetone promotes the reaction [Chloroquine results in increased lipid catabolic process], in Hepatocytes (PMID 17265541)
- Ascorbic Acid inhibits the reaction [Chloroquine results in increased lipid catabolic process], in Hepatocytes (PMID 17265541)
- Chloroquine results in increased lipid catabolic process, in Hepatocytes (PMID 17265541)
- Cimetidine promotes the reaction [Chloroquine results in increased lipid catabolic process], in Hepatocytes (PMID 17265541)
- purpurogallin inhibits the reaction [Chloroquine results in increased lipid catabolic process], in Hepatocytes (PMID 17265541)
- Quercetin inhibits the reaction [Chloroquine results in increased lipid catabolic process], in Hepatocytes (PMID 17265541)
- Quinidine promotes the reaction [Chloroquine results in increased lipid catabolic process], in Hepatocytes (PMID 17265541)
- Troleandomycin promotes the reaction [Chloroquine results in increased lipid catabolic process], in Hepatocytes (PMID 17265541)
- Chloroquine inhibits the reaction [Venlafaxine Hydrochloride inhibits the reaction [Rotenone results in decreased locomotion involved in locomotory behavior]] (PMID 35104487)
- Chloroquine results in decreased lysosomal lumen acidification, in Cerebral Cortex, Astrocytes, Cells, Cultured (PMID 26459185)
- Chloroquine inhibits the reaction [[Doxorubicin affects lysosomal membrane organization] which affects lysosomal transport], in Myocytes, Cardiac, Cells, Cultured, Lysosomes (PMID 34105389)
- Chloroquine inhibits the reaction [Risperidone results in increased mitochondrial depolarization], in Hepatocytes (PMID 27387968)
- Chloroquine inhibits the reaction [Risperidone results in increased negative regulation of cell growth], in Hepatocytes (PMID 27387968)
- Chloroquine inhibits the reaction [Venlafaxine Hydrochloride inhibits the reaction [[Rotenone affects norepinephrine metabolic process] which results in decreased abundance of Norepinephrine]], in Hippocampus (PMID 35104487)
- Chloroquine promotes the reaction [Methamphetamine results in increased positive regulation of autophagosome assembly], in Myocytes, Cardiac, Cells, Cultured (PMID 26825372)
- Chloroquine results in increased positive regulation of autophagosome assembly, in Myocytes, Cardiac, Cells, Cultured (PMID 26825372)
- Methamphetamine promotes the reaction [Chloroquine results in increased positive regulation of autophagosome assembly], in Myocytes, Cardiac, Cells, Cultured (PMID 26825372)
- Chloroquine inhibits the reaction [Risperidone results in increased positive regulation of reactive oxygen species biosynthetic process], in Hepatocytes (PMID 27387968)
- Acetaminophen inhibits the reaction [Chloroquine results in increased positive regulation of urine volume], in Kidney (PMID 12721325)
- Chloroquine results in increased positive regulation of urine volume, in Kidney (PMID 12721325)
- Chloroquine inhibits the reaction [Resveratrol inhibits the reaction [Glucose results in increased protein lipidation]], in Heart, Myoblasts, Cell Line (PMID 28713934)
- Chloroquine inhibits the reaction [Venlafaxine Hydrochloride inhibits the reaction [[Rotenone results in decreased protein lipidation] which results in decreased lipidation of MAP1LC3B protein]], in Neostriatum (PMID 35104487)
- Chloroquine promotes the reaction [Glucose results in increased protein lipidation], in Heart, Myoblasts, Cell Line (PMID 28713934)
- Chloroquine promotes the reaction [lead acetate results in increased protein lipidation involved in autophagosome assembly], in Hippocampus, Astrocytes, Cells, Cultured (PMID 32879255)
- Chloroquine inhibits the reaction [3,4-dihydroxyphenylethanol inhibits the reaction [Hydrogen Peroxide results in increased reactive oxygen species biosynthetic process]], in Vibrissae, Dermis, Cells, Cultured, Intracellular Space (PMID 31332898)
- Chloroquine promotes the reaction [manganese chloride results in increased reactive oxygen species biosynthetic process], in PC12 Cells (PMID 29222055)
- Acetaminophen inhibits the reaction [Chloroquine results in increased renal sodium excretion], in Kidney (PMID 12721325)
- Chloroquine results in increased renal sodium excretion, in Kidney (PMID 12721325)
- Chloroquine inhibits the reaction [Venlafaxine Hydrochloride inhibits the reaction [[Rotenone affects serotonin metabolic process] which results in decreased abundance of Serotonin]], in Hippocampus (PMID 35104487)
- Chloroquine inhibits the reaction [Venlafaxine Hydrochloride inhibits the reaction [Rotenone affects swimming behavior]] (PMID 35104487)
